Biosynthesis of unsaturated fatty acids; rn01212 Fatty acid metabolism in Acinetobacter baumannii ATCC 19606 = CIP 70.34 = JCM 6841
Subsystem of Curated model of A. baumannii ATCC 19606 (BioModels MODEL2406250008), a genome-scale metabolic model of Acinetobacter baumannii ATCC 19606 = CIP 70.34 = JCM 6841. It holds 1 reaction and 2 genes.

reaction | equation | compartment | EC | gene rule | PMID
R02222: steroyl-CoA,hydrogen-donor:oxygen oxidoreductase | Oxygen + 2 H+ + Stearoyl-CoA + 2 Ferrocytochrome b5 <-> 2 H2O + Oleoyl-CoA + 2 Ferricytochrome b5 | cytoplasm | 1.14.19.1 | PROKKA_01734 and PROKKA_02431 | -

Genes: PROKKA_01734, PROKKA_02431